Pathway figure: Molecular pathways of kaempferol as an anticancer agent in various cancer cell lines
Paper: Recent Progress on Polyphenols of Malaysian Honey and Their Molecular Mechanism Pathways in Cancer—A Comprehensive Review. Mohd Hayrie Mohd Hatta, et al. Int J Mol Sci. 2026 Apr;27(7). PMC13073754, F8
Text mining of the figure suggests these Homo sapiens genes: TGM2, BAX, MTOR

Caption: Molecular pathways of kaempferol as an anticancer agent in various cancer cell lines. The anticancer effects of kaempferol are mainly attributed to reducing proteins associated with cancer progression, inducing apoptosis, causing cell cycle arrest, and lowering levels of anti-inflammatory proteins
